cyclin-dependent kinase 18
KEGG ortholog K15596
Symbol: CDK18, PCTK3
EC: 2.7.11.22

Functional classification:
* KEGG Orthology (KO) > Brite Hierarchies > Protein families: metabolism > Protein kinases
* Enzymes > 2. Transferases > 2.7  Transferring phosphorus-containing groups > 2.7.11  Protein-serine/threonine kinases > 2.7.11.22  cyclin-dependent kinase
* Protein kinases > Serine/threonine kinases: CMGC group > CDK family

Genes in model organisms:
* Homo sapiens (human): CDK18
* Mus musculus (house mouse): Cdk18
* Rattus norvegicus (rat): Cdk18
* Danio rerio (zebrafish): cdk18

Cross-references:
* GO: 0004693

References:
* Cole AR. PCTK proteins: the forgotten brain kinases? Neurosignals 17:288-97 (2009) doi:10.1159/000231895
* Meyerson M et al. A family of human cdc2-related protein kinases. EMBO J 11:2909-17 (1992) PMID:1639063
